Fructose-bisphosphate aldolase (FBA1, YKL060C, UniProt P14540); also called FBP aldolase, FBPA, Fructose-1,6-bisphosphate aldolase

Organism: Saccharomyces cerevisiae S288C
EC: 4.1.2.13
General function: Involved in catalytic activity
Specific function: Catalyzes the aldol condensation of dihydroxyacetone phosphate (DHAP or glycerone-phosphate) with glyceraldehyde 3- phosphate (G3P) to form fructose 1,6-bisphosphate (FBP) in gluconeogenesis and the reverse reaction in glycolysis

Pathways:
Fructose and mannose metabolism (ec00051); Glycolysis / Gluconeogenesis (ec00010); Methane metabolism (ec00680); Pentose phosphate pathway (ec00030)

Reactions:
D-fructose 1-phosphate <=> D-glyceraldehyde + Dihydroxyacetone phosphate
Fructose 1,6-bisphosphate <=> D-Glyceraldehyde 3-phosphate + Dihydroxyacetone phosphate
sedoheptulose 1,7-bisphosphate <=> D-Erythrose 4-phosphate + Dihydroxyacetone phosphate

Metabolites:
Fructose 1,6-bisphosphate; D-Glyceraldehyde 3-phosphate; D-Erythrose 4-phosphate; Dihydroxyacetone phosphate; D-glyceraldehyde; D-fructose 1-phosphate; D-fructose 1,6-bisphosphate; sedoheptulose 1,7-bisphosphate

Gene Ontology:
Function: ion binding; cation binding; metal ion binding; transition metal ion binding; zinc ion binding; catalytic activity; aldehyde-lyase activity; fructose-bisphosphate aldolase activity; lyase activity; carbon-carbon lyase activity; binding
Process: small molecule metabolic process; alcohol metabolic process; monosaccharide metabolic process; hexose metabolic process; glucose metabolic process; glucose catabolic process; glycolysis; metabolic process

References:
PMID 2647491, PMID 8196765, PMID 8091862, PMID 1698168, PMID 7895733, PMID 8935650, PMID 14562106, PMID 17330950, PMID 17287358, PMID 17563356, PMID 18407956